Tmsb15l (MGI:MGI:3026988)
Organism: Mus musculus
Type: Gene Ontology causal activity model

Annotated activities:
- Tmsb15l has actin monomer binding [direct assay: PMID 19233202]
- Tmsb15l has actin monomer sequestering activity [direct assay: PMID 19233202]
- Tmsb15l acts causally upstream of or within negative regulation of stress fiber assembly [direct assay: PMID 19233202]
- Tmsb15l acts causally upstream of or within negative regulation of actin filament polymerization [direct assay: PMID 19233202]
Other statements:
- Tmsb15l (located in stress fiber) [direct assay: PMID 19233202]
- Tmsb15l (part of filamentous actin) [direct assay: PMID 19233202]